Type: synthetic organic

Targets:
checkpoint kinase 1 [CHEK1] (inhibitor, inhibition, selective; pIC50 9.3; human; PMID 18723486)
checkpoint kinase 2 [CHEK2] (inhibitor, inhibition; pIC50 7.3; human; PMID 18723486)

Ligand: PF-477736